# E3 ubiquitin-protein ligase ZSWIM2
KEGG ortholog K15716
Symbol: ZSWIM2
EC: 2.3.2.27

[Functional classification]
  KEGG Orthology (KO) > Brite Hierarchies > Protein families: genetic information processing > Ubiquitin system
  Enzymes > 2. Transferases > 2.3  Acyltransferases > 2.3.2  Aminoacyltransferases > 2.3.2.27  RING-type E3 ubiquitin transferase
  Ubiquitin system > Ubiquitin ligases (E3) > Single Ring-finger type E3 > Other single Ring-finger type E3

[Genes in model organisms]
  Homo sapiens (human): ZSWIM2
  Mus musculus (house mouse): Zswim2
  Rattus norvegicus (rat): Zswim2
  Danio rerio (zebrafish): zswim2

[References]
  Nishito Y et al. MEX is a testis-specific E3 ubiquitin ligase that promotes death receptor-induced apoptosis. Biochem J 396:411-7 (2006) PMID:16522193
